GAMT (Homo sapiens): relations recorded in Recon X
The pairs below are inferred automatically from reactions and complexes. Any citations are for those, not for the pair itself.

GAMT catalyses a step that follows the step catalysed by AHCY [PMID 2001229, 2596825, 12590576]; ALDH1A3 [PMID 2001229, 6884990, 12810727]; ALDH3A1 [PMID 2001229, 6884990, 12810727]; ALDH3B1 [PMID 2001229, 6884990, 12810727]; ALDH3B2 [PMID 2001229, 6884990, 12810727]; ASMT [PMID 2001229, 7989373, 8397829, 8574683]; CKB [PMID 2001229, 2883200, 3034271]; COMT [PMID 1847521, 2001229]; COMTD1 [PMID 2001229, 7897657]; CYP27A1 [PMID 2001229, 2403362]; GATM [PMID 2001229, 3800397, 8547310, 8651275]; GNMT [PMID 2001229, 10843803, 11810299]; HNMT [PMID 2001229, 7943261]; INMT [PMID 2001229]; MAT1A [PMID 2001229, 8651275, 9175157, 10514445, 10644686, 12163696]; MAT2A [PMID 2001229, 8651275, 9175157, 10514445, 10644686, 12163696]; MAT2B [PMID 2001229, 8651275, 9175157, 10514445, 10644686, 12163696]; NNMT [PMID 2001229, 8182091]; PNMT [PMID 2001229]; SLC6A8 [PMID 2001229, 12719981].
GAMT catalyses a step that precedes the step catalysed by AHCY [PMID 2001229, 2596825, 8651275, 9586999, 12590576, 15024124 and 1 more]; ALDH1A3 [PMID 2001229, 6884990, 12810727]; ALDH3A1 [PMID 2001229, 6884990, 12810727]; ALDH3B1 [PMID 2001229, 6884990, 12810727]; ALDH3B2 [PMID 2001229, 6884990, 12810727]; AMD1 [PMID 2001229, 2460457]; ASMT [PMID 2001229, 7989373, 8397829, 8574683]; CKB [PMID 2001229, 2324105, 2883200, 2914937, 3034271, 4524644 and 7 more]; COMT [PMID 1847521, 2001229]; COMTD1 [PMID 2001229, 7897657]; CYP27A1 [PMID 2001229, 2403362]; GATM [PMID 2001229, 8547310]; GNMT [PMID 2001229, 10843803, 11810299]; HNMT [PMID 2001229, 7943261]; INMT [PMID 2001229]; NNMT [PMID 2001229, 8182091]; PNMT [PMID 2001229]; SLC6A8 [PMID 2001229, 12719981].
GAMT controls consumption of S-adenosyl-L-homocysteine [PMID 2001229]; S-adenosyl-L-methionine [PMID 2001229]; creatine [PMID 2001229]; guanidinoacetic acid [PMID 2001229, 8651275].
GAMT controls production of S-adenosyl-L-homocysteine [PMID 2001229]; S-adenosyl-L-methionine [PMID 2001229]; creatine [PMID 2001229]; guanidinoacetic acid [PMID 2001229].